Organism: Homo sapiens
Source: miRTarBase
Content: experimentally tested microRNA to target interactions; genes are those of the organism named

Weak evidence from HITS-CLIP, PMID 19536157 (6):
- EHHADH (enoyl-CoA hydratase and 3-hydroxyacyl CoA dehydrogenase)
- INKA2 (inka box actin regulator 2)
- NDUFV3 (NADH:ubiquinone oxidoreductase subunit V3)
- PSMF1 (proteasome inhibitor subunit 1)
- SCAMP2 (secretory carrier membrane protein 2)
- VANGL2 (VANGL planar cell polarity protein 2)

Weak evidence from HITS-CLIP, PMID 23313552 (5):
- ANGEL1 (angel homolog 1)
- HNRNPA1 (heterogeneous nuclear ribonucleoprotein A1)
- HNRNPA1L2 (heterogeneous nuclear ribonucleoprotein A1 like 2)
- OSCAR (osteoclast associated Ig-like receptor)
- USP9Y (ubiquitin specific peptidase 9 Y-linked)

Weak evidence from HITS-CLIP, PMID 23824327 (7):
LENG9, OLFML2A, PPM1F, SACK1F, SCO1, SLX4, SPINT3

Weak evidence from HITS-CLIP, PMID 27418678 (1):
ZC3H12D

Weak evidence from HITS-CLIP, PMID 28735896 (1):
- TMEM132B (transmembrane protein 132B)

Weak evidence from PAR-CLIP, PMID 20371350 (3):
VWA5A, ARL6IP1, IQSEC3

Weak evidence from PAR-CLIP, PMID 21572407 (2):
GTPBP2, LIMD1

Weak evidence from PAR-CLIP, PMID 22012620 (4):
- ETV5 (ETS variant transcription factor 5)
- C6orf47 (chromosome 6 open reading frame 47)
- ZNF148 (zinc finger protein 148)
- CASP16P (caspase 16, pseudogene)

Weak evidence from PAR-CLIP, PMID 22291592 (2):
- CHRNB2 (cholinergic receptor nicotinic beta 2 subunit)
- SLC12A7 (solute carrier family 12 member 7)

Weak evidence from PAR-CLIP, PMID 23446348 (6):
- RAB4A (RAB4A, member RAS oncogene family)
- H2AC11 (H2A clustered histone 11)
- KCNK6 (potassium two pore domain channel subfamily K member 6)
- H4C8 (H4 clustered histone 8)
- SPHAR
- UNK (unk zinc finger)

Weak evidence from PAR-CLIP, PMID 23592263 (5):
ARHGEF2, HMOX1, ORMDL1, PFKFB3, SACK1G

Weak evidence from PAR-CLIP, PMID 26701625 (5):
- CAPNS1 (calpain small subunit 1)
- GANAB (glucosidase II alpha subunit)
- RTL10 (retrotransposon Gag like 10)
- S100A16 (S100 calcium binding protein A16)
- ZBTB46 (zinc finger and BTB domain containing 46)

Weak evidence from PAR-CLIP, PMID 27292025 (3):
- FAM193B (family with sequence similarity 193 member B)
- MINK1 (misshapen like kinase 1)
- TAPBP (TAP binding protein)

microRNA: hsa-miR-6775-3p
